Automatic matches of the figure's words to Homo sapiens gene names (unchecked): MST1, LATS1, LATS2, PTEN
Automatic matches of the figure's words to Mus musculus gene names (unchecked): Mst1, Lats1, Lats2, Pten

Caption: Interactions of TGF-β pathways, WNT, Smad and the Hippo pathway in fibrosis. TGF-β and WNT induce myofibroblast differentiation by activating Smad, FAK and then the PI3K/AKT pathway. TGF-beta stimulates F-actin polymerization, which inhibits the signaling MST1/2, MOB, SAV, and LATS1/2 leading to YAP/TAZ complex with Smad pathway to translate to the nucleus. PPARγ ligands inhibit the TGF-β-induced PI3K/AKT, beta-catenin accumulation and, in part through the targeting of FAK, the activation of AKT. YAP/TAZ yes-associated protein 1/transcription coactivator and PDZ-binding motif, MST1/2 serine/threonine protein kinases, MOB1 MOB kinase activator 1, SAV Salvador, LATS1/2 serine/threonine protein kinase
Paper: TGF-β in fibrosis by acting as a conductor for contractile properties of myofibroblasts. Alexandre Vallée, et al. Cell Biosci. 2019;9:98. PMC6902440, F4
Pathway figure: Interactions of TGFB pathways, WNT, Smad and the Hippo pathway in fibrosis
